Ubiquinone and other terpenoid-quinone biosynthesis in Acinetobacter baumannii ATCC 17978
Subsystem of iACB23LX: Novel high-quality model of A. baumannii ATCC 17978 (BioModels MODEL2309120001), a genome-scale metabolic model of Acinetobacter baumannii ATCC 17978. It holds 5 reactions and 9 genes.

1. Chorismate pyruvate lyase (CHRPL), EC 4.1.3.40
   Chorismate → 4-Hydroxybenzoate + Pyruvate  (cytosol)
   Genes: YP_001085371.1
   Rhea 16505, 16506; KEGG R01302; MetaNetX MNXR96711

2. Isochorismate synthase (ICHORS), EC 5.4.4.2
   Chorismate ⇌ Isochorismate  (cytosol)
   Genes: YP_001085393.1
   Rhea 18985, 18986; KEGG R01717; MetaNetX MNXR100784

3. 4 Hydroxyphenylpyruvateoxygen oxidoreductase (34HPPOR), EC 1.13.11.27
   3-(4-Hydroxyphenyl)pyruvate + O2 → CO2 + Homogentisate  (cytosol)
   Genes: YP_001086409.1
   Rhea 16189, 16190; KEGG R02521; MetaNetX MNXR94843

4. Tyrosine transaminase (TYRTA), EC 2.6.1.1, 2.6.1.5, 2.6.1.57, 2.6.1.9
   2-Oxoglutarate + L-Tyrosine ⇌ 3-(4-Hydroxyphenyl)pyruvate + L-Glutamate  (cytosol)
   Genes: YP_001083168.1 or YP_001083734.1 or YP_001084498.1 or YP_001085022.1 or YP_001085528.1 or YP_001086361.1
   Rhea 15093, 15094; KEGG R00734; MetaNetX MNXR105000

5. Tyrosine transaminase  irreversible (TYRTAi), EC 2.6.1.1, 2.6.1.5, 2.6.1.57, 2.6.1.9
   3-(4-Hydroxyphenyl)pyruvate + L-Glutamate → 2-Oxoglutarate + L-Tyrosine  (cytosol)
   Genes: YP_001083168.1 or YP_001083734.1 or YP_001085528.1
   Rhea 15093, 15094; KEGG R00734; MetaNetX MNXR105000

Genes: YP_001086409.1, YP_001085371.1, YP_001085393.1, YP_001083168.1, YP_001083734.1, YP_001084498.1, YP_001085022.1, YP_001085528.1, YP_001086361.1